PPIG: innate immunity interactions
Curated in InnateDB. Organism: Homo sapiens.

RHOB interacts with PPIG (physical association). two hybrid, PMID 19637314